Pathway figure: Working model
Paper: Interleukin-6 (IL-6) Activates the NOTCH1 Signaling Pathway Through E-Proteins in Endometriotic Lesions. Yong Song, et al. J Clin Endocrinol Metab. 2020 May;105(5):1316-1326. PMC7096313, F6
Text mining of the figure suggests these Homo sapiens genes: IL6, IL6R, NOTCH1, TCF12, TCF3

Caption: Working model. In the epithelium of endometriotic lesions, IL-6 stimulates p38MAPK phosphorylation to stabilize E-proteins (E2A, HEB) transcripts; E-proteins then bind to the NOTCH1 promoter to induce the expression of NOTCH1.
